Organism: Yersinia pestis bv. Antiqua (strain Angola)

Member: Bifunctional polymyxin resistance protein ArnA, gene arnA (YpAngola_A2610), UniProt A9R093, EC 2.1.2.13, 1.1.1.305
  UDP-alpha-D-glucuronate + NAD(+) = UDP-beta-L-threo-pentopyranos-4-ulose + CO2 + NADH [RHEA:24702]
  UDP-4-amino-4-deoxy-beta-L-arabinose + (6R)-10-formyltetrahydrofolate = UDP-4-deoxy-4-formamido-beta-L-arabinose + (6S)-5,6,7,8-tetrahydrofolate + H(+) [RHEA:24706]
  Evidence for the pathway: by sequence model
Member: UDP-4-amino-4-deoxy-L-arabinose--oxoglutarate aminotransferase, gene arnB (YpAngola_A2612), UniProt A9R095, EC 2.6.1.87
  UDP-4-amino-4-deoxy-beta-L-arabinose + 2-oxoglutarate = UDP-beta-L-threo-pentopyranos-4-ulose + L-glutamate [RHEA:24710]
  Cofactors: pyridoxal 5'-phosphate
  Evidence for the pathway: by sequence model
Member: Undecaprenyl-phosphate 4-deoxy-4-formamido-L-arabinose transferase, gene arnC (YpAngola_A2611), UniProt A9R094, EC 2.4.2.53
  UDP-4-deoxy-4-formamido-beta-L-arabinose + di-trans,octa-cis-undecaprenyl phosphate = 4-deoxy-4-formamido-alpha-L-arabinopyranosyl di-trans,octa-cis-undecaprenyl phosphate + UDP [RHEA:27722]
  Location: Cell inner membrane; Multi-pass membrane protein
  Function: Catalyzes the transfer of 4-deoxy-4-formamido-L-arabinose from UDP to undecaprenyl phosphate. The modified arabinose is attached to lipid A and is required for resistance to polymyxin and cationic antimicrobial peptides.
  Evidence for the pathway: by sequence model
Member: Probable 4-deoxy-4-formamido-L-arabinose-phosphoundecaprenol deformylase ArnD, gene arnD (YpAngola_A2609), UniProt A9R092, EC 3.5.1.n3
  4-deoxy-4-formamido-alpha-L-arabinopyranosyl di-trans,octa-cis-undecaprenyl phosphate + H2O = 4-amino-4-deoxy-alpha-L-arabinopyranosyl di-trans,octa-cis-undecaprenyl phosphate + formate [RHEA:27734]
  Function: Catalyzes the deformylation of 4-deoxy-4-formamido-L-arabinose-phosphoundecaprenol to 4-amino-4-deoxy-L-arabinose-phosphoundecaprenol. The modified arabinose is attached to lipid A and is required for resistance to polymyxin and cationic antimicrobial peptides.
  Evidence for the pathway: by sequence model
Member: Probable 4-amino-4-deoxy-L-arabinose-phosphoundecaprenol flippase subunit ArnE, gene arnE (YpAngola_A2607), UniProt A9R090
  Location: Cell inner membrane; Multi-pass membrane protein
  Function: Translocates 4-amino-4-deoxy-L-arabinose-phosphoundecaprenol (alpha-L-Ara4N-phosphoundecaprenol) from the cytoplasmic to the periplasmic side of the inner membrane.
  Evidence for the pathway: by sequence model
Member: Probable 4-amino-4-deoxy-L-arabinose-phosphoundecaprenol flippase subunit ArnF, gene arnF (YpAngola_A2606), UniProt A9R089
  Location: Cell inner membrane; Multi-pass membrane protein
  Function: Translocates 4-amino-4-deoxy-L-arabinose-phosphoundecaprenol (alpha-L-Ara4N-phosphoundecaprenol) from the cytoplasmic to the periplasmic side of the inner membrane.
  Evidence for the pathway: by sequence model
Member: 2-dehydro-3-deoxyphosphooctonate aldolase, gene kdsA (YpAngola_A2456), UniProt A9QZ04, EC 2.5.1.55
  D-arabinose 5-phosphate + phosphoenolpyruvate + H2O = 3-deoxy-alpha-D-manno-2-octulosonate-8-phosphate + phosphate [RHEA:14053]
  Location: Cytoplasm
  Evidence for the pathway: by sequence model
Member: 3-deoxy-manno-octulosonate cytidylyltransferase, gene kdsB (YpAngola_A1965), UniProt A9R7J3, EC 2.7.7.38
  3-deoxy-alpha-D-manno-oct-2-ulosonate + CTP = CMP-3-deoxy-beta-D-manno-octulosonate + diphosphate [RHEA:23448]
  Location: Cytoplasm
  Evidence for the pathway: by sequence model

Pathway: lipopolysaccharide biosynthesis (bacterial outer membrane biogenesis) in Yersinia pestis bv. Antiqua (strain Angola).
